Reaction: D-glucose (MNXM1364061) + Alkyl cinnamate (MNXM735269) = 1-O-(trans-cinnamoyl)-beta-D-glucose (MNXM1616) + Alcohols (MNXM491162)
Not balanced or not checked.
Compounds:
- D-glucose (MNXM1364061; chebi:4167), C6H12O6, charge 0, SMILES OC[C@H]1OC(O)[C@H](O)[C@@H](O)[C@@H]1O
- Alkyl cinnamate (MNXM735269; keggC:C06357), C9H7O2*, charge 0, SMILES [*]OC(=O)/C=C/C1=CC=CC=C1
- 1-O-(trans-cinnamoyl)-beta-D-glucose (MNXM1616; chebi:16279), C15H18O7, charge 0, SMILES O=C(/C=C/C1=CC=CC=C1)O[C@@H]1O[C@H](CO)[C@@H](O)[C@H](O)[C@H]1O
- Alcohols (MNXM491162; seedM:cpd22318), HO*, charge 0, SMILES [*]O[H]

The same reaction in each source database:
- ModelSEED: trans-Cinnamoyl beta-D-glucoside + Alcohols = D-Glucose + Alkyl cinnamate

Names: alcohol O-cinnamoyltransferase
EC numbers: 2.3.1.152 (alcohol O-cinnamoyltransferase)
Source identifiers: ModelSEED rxn46044
MetaNetX MNXR186655
